L-methionine biosynthesis via salvage pathway in Nostoc punctiforme (strain ATCC 29133 / PCC 73102)

Class: Amino-acid biosynthesis

Sub-pathway: L-methionine from S-methyl-5-thio-alpha-D-ribose 1-phosphate
Step 1 of 6: Methylthioribose-1-phosphate isomerase, gene mtnA (Npun_F5471), UniProt B2J5P6, EC 5.3.1.23
  5-(methylsulfanyl)-alpha-D-ribose 1-phosphate = 5-(methylsulfanyl)-D-ribulose 1-phosphate [RHEA:19989]
  Evidence for the pathway: by sequence model
